RNH201 (SGD:S000005016)
Organism: Saccharomyces cerevisiae S288C
Type: Gene Ontology causal activity model

Annotated activities:
- RNH201 has RNA-DNA hybrid ribonuclease activity [direct assay: PMID 14734815]
- RNH201 acts causally upstream of or within R-loop processing [genetic interaction: PMID 27938663]
- RNH201 acts in DNA replication, removal of RNA primer [genetic interaction: PMID 10567561]
Other statements:
- RNH201 (located in nucleus) [direct assay: PMID 11029655]
- RNH201 (part of ribonuclease H2 complex) [direct assay: PMID 14734815]